Cholesterol biosynthesis I

Organism: Oryza sativa
Source: Plant Reactome R-OSA-1119559; GO: obsolete cholesterol biosynthetic process via lathosterol (GO:0033490)

cholesterol biosynthesis I
Developed by Gramene.org

Part of: Fatty acid and lipid metabolism

Steps in order:

1. Farnesyl-diphosphate farnesyltransferase
FAPP -> PPi + PSQPP
Compartment: cytosol
Catalyst: Squalene synthase, obsolete farnesyl-diphosphate farnesyltransferase activity (EC 2.5.1.21)
Trans, trans,farnesyl diphosphate is converted into presqualene diphosphate by enzymatic activity of squalene synthase.
Where:
  FAPP = 2-trans,6-trans-farnesyl diphosphate(3-)
  PSQPP = presqualene diphosphate
  Squalene synthase = any of squalene synthetase (LOC_OS07G10130.1) (Os07g0200700), squalene synthetase (LOC_OS03G59040.1)
Next: step 2

2. presqualene diphosphate+NAD(P)H->squalene+NAD(P)++diphosphate
PSQPP + NAD(P)H -> SQNE + NAD(P)+ + PPi
Compartment: cytosol
Catalyst: Squalene synthase, obsolete farnesyl-diphosphate farnesyltransferase activity (EC 2.5.1.21)
Presqualene diphosphate is converted into squalene by enzymatic activity of squalene synthase.
Where:
  NAD(P)H = any of NADH, NADPH
  SQNE = squalene
  NAD(P)+ = any of NAD+, NADP+
Next: step 3
Leads on, in another pathway, to: Squalene monooxygenase (in Sterol biosynthesis)

3. squalene+NADPH+O2->(S)-2,3-Epoxysqualene+NADP++H2O
SQNE + NADPH + O2 -> SQOX + NADP+ + H2O
Compartment: cytosol
Squalene is converted into (S)-2,3-Epoxysqualene by enzymatic activity of an unknown gene product.
Where:
  SQOX = (S)-2,3-epoxysqualene
Next: step 4

4. Lanosterol synthase
SQOX -> Lanosterol
Compartment: cytosol
(S)-2,3-Epoxysqualene is converted into lanosterol by enzymatic activity of an unknown gene product.
Next: step 5
Leads on, in another pathway, to: lanosterol+NADPH->24,25-dihydrolanosterol+NADP+ (in Cholesterol biosynthesis II (via 24,25-dihydrolanosterol))

5. lanosterol+NADPH+O2->4,4-dimethyl-14alpha-hydroxymethyl-5alpha-cholesta-8,24-dien-3beta-ol+NADP++H2O
NADPH + O2 + Lanosterol -> 4,4-dimethyl-14alpha-hydroxymethyl-5alpha-cholesta-8,24-dien-3beta-ol + NADP+ + H2O
Compartment: cytosol
Lanosterol is converted into 4,4-dimethyl-14alpha-hydroxymethyl-5alpha-cholesta-8,24-dien-3beta-ol by enzymatic activity of an unknown gene product.
Next: step 6

6. 4,4-dimethyl-14alpha-hydroxymethyl-5alpha-cholesta-8,24-dien-3beta-ol+NADPH+O2->4,4-dimethyl-14alpha-formyl-5alpha-cholesta-8,24-dien-3beta-ol+NADP++H2O
4,4-dimethyl-14alpha-hydroxymethyl-5alpha-cholesta-8,24-dien-3beta-ol + NADPH + O2 -> 4,4-dimethyl-14alpha-formyl-5alpha-cholesta-8,24-dien-3beta-ol + NADP+ + 2 H2O
Compartment: cytosol
4,4-dimethyl-14alpha-hydroxymethyl-5alpha-cholesta-8,24-dien-3beta-ol is converted into 4,4-dimethyl-14alpha-formyl-5alpha-cholesta-8,24-dien-3beta-ol by enzymatic activity of an unknown gene product.
Next: step 7

7. 4,4-dimethyl-14alpha-formyl-5alpha-cholesta-8,24-dien-3beta-ol+NADPH+O2->4,4-dimethyl-5-alpha-cholesta-8,14,24-trien-3-beta-ol+NADP++H2O+formate
4,4-dimethyl-14alpha-formyl-5alpha-cholesta-8,24-dien-3beta-ol + NADPH + O2 -> 4,4-dimethyl-5-alpha-cholesta-8,14,24-trien-3-beta-ol + NADP+ + H2O + HCOOH
Compartment: cytosol
4,4-dimethyl-14alpha-formyl-5alpha-cholesta-8,24-dien-3beta-ol is converted into 4,4-dimethyl-5alpha-cholesta-8,14,24-trien-3beta-ol by enzymatic activity of an unknown gene product.
Where:
  HCOOH = formate
Next: step 8

8. 4,4-dimethyl-5-alpha-cholesta-8,14,24-trien-3-beta-ol+NADPH->4,4-dimethyl-5alpha-cholesta-8,24-dien-3-beta-ol+NADP+
4,4-dimethyl-5-alpha-cholesta-8,14,24-trien-3-beta-ol + NADPH -> 4,4-dimethyl-5alpha-cholesta-8,24-dien-3-beta-ol + NADP+
Compartment: cytosol
4,4-dimethyl-5alpha-cholesta-8,14,24-trien-3beta-ol is converted into 4,4-dimethyl-5alpha-cholesta-8,24-dien-3beta-ol by enzymatic activity of an unknown gene product.
Next: step 9

9. 4,4-dimethyl-5alpha-cholesta-8,24-dien-3-beta-ol+NAD(P)H+O2->4alpha-hydroxymethyl-4beta-methyl-5alpha-cholesta-8,24-dien-3beta-ol+NAD(P)++H2O
4,4-dimethyl-5alpha-cholesta-8,24-dien-3-beta-ol + NAD(P)H + O2 -> 4alpha-hydroxymethyl-4beta-methyl-5alpha-cholesta-8,24-dien-3beta-ol + NAD(P)+ + H2O
Compartment: cytosol
Catalyst: Methylsterol monooxygenase, C-4 methylsterol oxidase activity (EC 1.14.18.9)
4,4-dimethyl-5alpha-cholesta-8,24-dien-3-beta-ol is converted into 4alpha-hydroxymethyl-4beta-methyl-5alpha-cholesta-8,24-dien-3beta-ol by enzymatic activity of methylsterol monooxygenase.
Where:
  Methylsterol monooxygenase = any of fatty acid hydroxylase (LOC_OS11G48020.1) (GL1-11), fatty acid hydroxylase (LOC_OS07G01150.1) (GL1-8)
Next: step 10

10. 4alpha-hydroxymethyl-4beta-methyl-5alpha-cholesta-8,24-dien-3beta-ol+NAD(P)H+O2->4alpha-formyl-4beta-methyl-5alpha-cholesta-8,24-dien-3beta-ol+NAD(P)++H2O
4alpha-hydroxymethyl-4beta-methyl-5alpha-cholesta-8,24-dien-3beta-ol + O2 + NAD(P)H -> 4alpha-formyl-4beta-methyl-5alpha-cholesta-8,24-dien-3beta-ol + NAD(P)+ + 2 H2O
Compartment: cytosol
Catalyst: Methylsterol monooxygenase, C-4 methylsterol oxidase activity (EC 1.14.18.9)
4alpha-hydroxymethyl-4beta-methyl-5alpha-cholesta-8,24-dien-3beta-ol is converted into 4alpha-formyl-4beta-methyl-5alpha-cholesta-8,24-dien-3beta-ol by enzymatic activity of methylsterol monooxygenase.
Next: step 11

11. 4alpha-formyl-4beta-methyl-5alpha-cholesta-8,24-dien-3beta-ol+NAD(P)H+O2->4alpha-carboxy-4beta-methyl-5alpha-cholesta-8,24-dien-3beta-ol+NAD(P)++H2O
4alpha-formyl-4beta-methyl-5alpha-cholesta-8,24-dien-3beta-ol + NAD(P)H + O2 -> 4alpha-carboxy-4beta-methyl-5alpha-cholesta-8,24-dien-3beta-ol + NAD(P)+ + H2O
Compartment: cytosol
Catalyst: Methylsterol monooxygenase, C-4 methylsterol oxidase activity (EC 1.14.18.9)
4alpha-formyl-4beta-methyl-5alpha-cholesta-8,24-dien-3beta-ol is converted into 4alpha-carboxy-4beta-methyl-5alpha-cholesta-8,24-dien-3beta-ol by enzymatic activity of methylsterol monooxygenase.
Next: step 12

12. 4alpha-carboxy-4beta-methyl-5alpha-cholesta-8,24-dien-3beta-ol+NAD(P)+->4alpha-methyl-5alpha-cholesta-8,24-dien-3-one+NAD(P)H+CO2
4alpha-carboxy-4beta-methyl-5alpha-cholesta-8,24-dien-3beta-ol + NAD(P)+ -> 4alpha-methyl-5alpha-cholesta-8,24-dien-3-one + NAD(P)H + CO2
Compartment: cytosol
4alpha-carboxy-4beta-methyl-5alpha-cholesta-8,24-dien-3beta-ol is converted into 4alpha-methyl-5alpha-cholesta-8,24-dien-3-one by enzymatic activity of an unknown gene product.
Next: step 13

13. 4alpha-methyl-5alpha-cholesta-8,24-dien-3-one+NADPH->4-alpha-methyl zymosterol+NADP+
4alpha-methyl-5alpha-cholesta-8,24-dien-3-one + NADPH -> 4-alpha-methyl zymosterol + NADP+
Compartment: cytosol
4alpha-methyl-5alpha-cholesta-8,24-dien-3-one is converted into 4-alpha-methyl zymosterol by enzymatic activity of an unkown gene product.
Next: step 14

14. 4-alpha-methyl zymosterol+NAD(P)H+O2->4alpha-hydroxymethyl-5alpha-cholesta-8,24-dien-3beta-ol+NAD(P)++H2O
4-alpha-methyl zymosterol + NAD(P)H + O2 -> 4alpha-hydroxymethyl-5alpha-cholesta-8,24-dien-3beta-ol + NAD(P)+ + H2O
Compartment: cytosol
Catalyst: Methylsterol monooxygenase, C-4 methylsterol oxidase activity (EC 1.14.18.9)
4alpha-methyl zymosterol is converted into 4alpha-hydroxymethyl-5alpha-cholesta-8,24-dien-3beta-ol by enzymatic activity of methylsterol monooxygenase.
Next: step 15

15. 4alpha-hydroxymethyl-5alpha-cholesta-8,24-dien-3beta-ol+NAD(P)H+O2->4alpha-formyl-5alpha-cholesta-8,24-dien-3beta-ol+NAD(P)++H2O
4alpha-hydroxymethyl-5alpha-cholesta-8,24-dien-3beta-ol + NAD(P)H + O2 -> 4alpha-formyl-5alpha-cholesta-8,24-dien-3beta-ol + NAD(P)+ + 2 H2O
Compartment: cytosol
Catalyst: Methylsterol monooxygenase, C-4 methylsterol oxidase activity (EC 1.14.18.9)
4alpha-hydroxymethyl-5alpha-cholesta-8,24-dien-3beta-ol is converted into 4alpha-formyl-5alpha-cholesta-8,24-dien-3beta-ol by enzymatic activity of methylsterol monooxygenase.
Next: step 16

16. 4alpha-formyl-5alpha-cholesta-8,24-dien-3beta-ol+NAD(P)H+O2->4alpha-carboxy-5alpha-cholesta-8,24-dien-3beta-ol+NAD(P)++H2O
4alpha-formyl-5alpha-cholesta-8,24-dien-3beta-ol + NAD(P)H + O2 -> 4alpha-carboxy-5alpha-cholesta-8,24-dien-3beta-ol + NAD(P)+ + H2O
Compartment: cytosol
Catalyst: Methylsterol monooxygenase, C-4 methylsterol oxidase activity (EC 1.14.18.9)
4alpha-formyl-5alpha-cholesta-8,24-dien-3beta-ol is converted into 4alpha-carboxy-5alpha-cholesta-8,24-dien-3beta-ol by enzymatic activity of methylsterol monooxygenase.
Next: step 17

17. 4alpha-carboxy-5alpha-cholesta-8,24-dien-3beta-ol+NAD(P)+->5alpha-cholesta-8,24-dien-3-one+NAD(P)H+CO2
4alpha-carboxy-5alpha-cholesta-8,24-dien-3beta-ol + NAD(P)+ -> 5alpha-cholesta-8,24-dien-3-one + NAD(P)H + CO2
Compartment: cytosol
4alpha-carboxy-5alpha-cholesta-8,24-dien-3beta-ol is converted into 5alpha-cholesta-8,24-dien-3-one by enzymatic activity of an unknown gene product.
Where:
  5alpha-cholesta-8,24-dien-3-one = zymosterone
Next: step 18

18. 5alpha-cholesta-8,24-dien-3-one+NADPH->zymosterol+NADP+
5alpha-cholesta-8,24-dien-3-one + NADPH -> ZSOL + NADP+
Compartment: cytosol
5alpha-cholesta-8,24-dien-3-one is converted into zymosterol by enzymatic activity of an unknown gene product.
Where:
  ZSOL = zymosterol
Next: step 19

19. zymosterol->5alpha-cholesta-7,24-dien-3beta-ol
ZSOL -> 5alpha-cholesta-7,24-dien-3beta-ol
Compartment: cytosol
Catalyst: 3-beta-hydroxysteroid-Delta-isomerase (LOC_OS01G01369.1) (Os01g0103600), cholestenol delta-isomerase activity (EC 5.3.3.5)
Zymosterol is converted into 5alpha-cholesta-7,24-dien-3beta-ol by enzymatic activity of Cholestenol Delta-isomerase.
Next: step 20
Leads on, in another pathway, to: 5alpha-cholesta-7,24-dien-3beta-ol+O2+NAD(P)H->7-dehydrodesmosterol+H2O+NAD(P)+ (in Cholesterol biosynthesis III (via desmosterol))

20. 5alpha-cholesta-7,24-dien-3beta-ol+NADPH->lathosterol+NADP+
5alpha-cholesta-7,24-dien-3beta-ol + NADPH -> lathosterol + NADP+
Compartment: cytosol
5alpha-cholesta-7,24-dien-3beta-ol is converted into lathosterol by enzymatic activity of an unknown gene product.
Where:
  lathosterol = 5alpha-cholest-7-en-3beta-ol
Next: step 21

21. lathosterol+NAD(P)H+O2->7-dehydro-cholesterol+NAD(P)++H2O
lathosterol + NAD(P)H + O2 -> 7-dehydrocholesterol + NAD(P)+ + H2O
Compartment: cytosol
Lathosterol is converted into 7-dehydro-cholesterol by enzymatic activity of an unknown gene product.
Where:
  7-dehydrocholesterol = cholesta-5,7-dien-3beta-ol
Follows, from another pathway: zymostenol->lathosterol (in Cholesterol biosynthesis II (via 24,25-dihydrolanosterol))
Next: step 22

22. 7-dehydro-cholesterol+NADPH->cholesterol+NADP+
7-dehydrocholesterol + NADPH -> CHOL + NADP+
Compartment: cytosol
7-dehydro-cholesterol is converted into cholesterol by enzymatic activity of an unknown gene product.
Where:
  CHOL = cholesterol

Members (5): GL1-11, GL1-8, LOC_OS03G59040, Os01g0103600, Os07g0200700